Regulon: YybA regulon
Organism: Bacillus amyloliquefaciens FZB42
Source: RegPrecise 3
Regulator type: Transcription factor
Regulation mode: repressor
Size: 4 genes in 4 operons
Method: comparative genomics reconstruction; positions are relative to the first gene's start codon
Biological process: Polyamine homeostasis
Regulator family: MarR
Regulator locus tag: RBAM_037790
Regulog: YybA - Bacillales

Regulated operons:
Operon paiA
  Sites: TTTATGTTGCAAATACAACAAAAT at -105 (score 7); TTTTCATTGCAAATACAACAAAAA at -58 (score 6.5)
  paiA (RBAM_031720): N1-spermidine/spermine acetyltransferase
Operon yybA
  Site: ATTATATTGCATATGCAACAAAAA at -44 (score 6.9)
  yybA (RBAM_037790): Transcriptional regulator, MarR family
Operon yyaS
  Sites: TTTTTGTTGTATTTGCAATGAAAA at -93 (score 6.5); ATTTTGTTGTATTTGCAACATAAA at -46 (score 7)
  yyaS (RBAM_031710): Putative integral inner membrane protein
Operon yyaT
  Site: TTTTTGTTGCATATGCAATATAAT at -100 (score 6.9)
  yyaT (RBAM_037800): Putative GCN5-related N-acetyltransferase
